L-histidine biosynthesis in Cupriavidus metallidurans (strain ATCC 43123 / DSM 2839 / NBRC 102507 / CH34) (Ralstonia metallidurans)

Class: Amino-acid biosynthesis

Sub-pathway: L-histidine from 5-phospho-alpha-D-ribose 1-diphosphate
Step 1 of 9: ATP phosphoribosyltransferase, gene hisG (Rmet_3249), UniProt Q1LIA5, EC 2.4.2.17
  1-(5-phospho-beta-D-ribosyl)-ATP + diphosphate = 5-phospho-alpha-D-ribose 1-diphosphate + ATP [RHEA:18473]
  Location: Cytoplasm
  Evidence for the pathway: by sequence model
Step 1 of 9: ATP phosphoribosyltransferase regulatory subunit, gene hisZ (Rmet_2097), UniProt Q1LLK0
  Location: Cytoplasm
  Function: Required for the first step of histidine biosynthesis. May allow the feedback regulation of ATP phosphoribosyltransferase activity by histidine.
  Evidence for the pathway: by sequence model
Step 2 of 9: Phosphoribosyl-ATP pyrophosphatase, gene hisE (Rmet_3240), UniProt Q1LIB4, EC 3.6.1.31
  1-(5-phospho-beta-D-ribosyl)-ATP + H2O = 1-(5-phospho-beta-D-ribosyl)-5'-AMP + diphosphate + H(+) [RHEA:22828]
  Location: Cytoplasm
  Evidence for the pathway: by sequence model
Step 3 of 9: Phosphoribosyl-AMP cyclohydrolase, gene hisI (Rmet_3241), UniProt Q1LIB3, EC 3.5.4.19
  1-(5-phospho-beta-D-ribosyl)-5'-AMP + H2O = 1-(5-phospho-beta-D-ribosyl)-5-[(5-phospho-beta-D-ribosylamino)methylideneamino]imidazole-4-carboxamide [RHEA:20049]
  Cofactors: Mg(2+), Zn(2+)
  Location: Cytoplasm
  Evidence for the pathway: by sequence model
Step 4 of 9: 1-(5-phosphoribosyl)-5-[(5-phosphoribosylamino)methylideneamino] imidazole-4-carboxamide isomerase, gene hisA (Rmet_3243), UniProt Q1LIB1, EC 5.3.1.16
  1-(5-phospho-beta-D-ribosyl)-5-[(5-phospho-beta-D-ribosylamino)methylideneamino]imidazole-4-carboxamide = 5-[(5-phospho-1-deoxy-D-ribulos-1-ylimino)methylamino]-1-(5-phospho-beta-D-ribosyl)imidazole-4-carboxamide [RHEA:15469]
  Location: Cytoplasm
  Evidence for the pathway: by sequence model
Step 5 of 9: Imidazole glycerol phosphate synthase subunit HisF, gene hisF (Rmet_3242), UniProt Q1LIB2, EC 4.3.2.10
  5-[(5-phospho-1-deoxy-D-ribulos-1-ylimino)methylamino]-1-(5-phospho-beta-D-ribosyl)imidazole-4-carboxamide + L-glutamine = D-erythro-1-(imidazol-4-yl)glycerol 3-phosphate + 5-amino-1-(5-phospho-beta-D-ribosyl)imidazole-4-carboxamide + L-glutamate + H(+) [RHEA:24793]
  Location: Cytoplasm
  Function: IGPS catalyzes the conversion of PRFAR and glutamine to IGP, AICAR and glutamate. The HisF subunit catalyzes the cyclization activity that produces IGP and AICAR from PRFAR using the ammonia provided by the HisH subunit.
  Evidence for the pathway: by sequence model
Step 6 of 9: Imidazoleglycerol-phosphate dehydratase, gene hisB (Rmet_3246), UniProt Q1LIA8, EC 4.2.1.19
  D-erythro-1-(imidazol-4-yl)glycerol 3-phosphate = 3-(imidazol-4-yl)-2-oxopropyl phosphate + H2O [RHEA:11040]
  Location: Cytoplasm
  Evidence for the pathway: by sequence model
